MNXR101070: Limonene exchange

Reaction: (4S)-limonene (MNXM1372148) [side 1] = (4S)-limonene (MNXM1372148) [side 2]
Mass and charge balanced. Transport between compartments.

The same reaction in each source database:
- BiGG EX_limnen_e (Limonene exchange): Limnen c [model boundary] = Limnen c [extracellular]
- BiGG LIMNENte (Xenobiotic transport): Limnen c [cytosol] = Limnen c [extracellular]
- VMH LIMNENte: limonene [extracellular] => limonene [cytosol]
